ath-miR164b-5p
Arabidopsis thaliana, miRTarBase

Repressed targets (1):
- CUC2, NAC (No Apical Meristem) domain transcriptional regulator superfamily protein: 5'RACE (Functional MTI (Weak)), PMID 12586064
